Pathway: nitrate reduction (assimilation)
Organism: Salmonella paratyphi C (strain RKS4594)

Class: Nitrogen metabolism

Member: Cytochrome c-552, gene nrfA (SPC_4340), UniProt C0Q554, EC 1.7.2.2
  6 Fe(III)-[cytochrome c] + NH4(+) + 2 H2O = 6 Fe(II)-[cytochrome c] + nitrite + 8 H(+) [RHEA:13089]
  Cofactors: Ca(2+), heme c
  Location: Periplasm
  Function: Catalyzes the reduction of nitrite to ammonia, consuming six electrons in the process.
  Evidence for the pathway: by sequence model
